A KEGG BRITE hierarchy

OmpR family:
PhoR-PhoB (phosphate starvation response)
  K07636 phoR; two-component system, OmpR family, phosphate regulon sensor histidine kinase PhoR [EC:2.7.13.3]
  K07657 phoB; two-component system, OmpR family, phosphate regulon response regulator PhoB
  K07658 phoB1, phoP; two-component system, OmpR family, alkaline phosphatase synthesis response regulator PhoP
SenX3-RegX3 (phosphate starvation response)
  K07768 senX3; two-component system, OmpR family, sensor histidine kinase SenX3 [EC:2.7.13.3]
  K07776 regX3; two-component system, OmpR family, response regulator RegX3
PhoQ-PhoP (magnesium transport)
  K07637 phoQ; two-component system, OmpR family, sensor histidine kinase PhoQ [EC:2.7.13.3]
  K07660 phoP; two-component system, OmpR family, response regulator PhoP
EnvZ-OmpR (osmotic stress response)
  K07638 envZ; two-component system, OmpR family, osmolarity sensor histidine kinase EnvZ [EC:2.7.13.3]
  K07659 ompR; two-component system, OmpR family, phosphate regulon response regulator OmpR
RstB-RstA
  K07639 rstB; two-component system, OmpR family, sensor histidine kinase RstB [EC:2.7.13.3]
  K07661 rstA; two-component system, OmpR family, response regulator RstA
CpxA-CpxR (envelope stress response)
  K07640 cpxA; two-component system, OmpR family, sensor histidine kinase CpxA [EC:2.7.13.3]
  K07662 cpxR; two-component system, OmpR family, response regulator CpxR
CssS-CssR (secretion stress response)
  K07650 cssS; two-component system, OmpR family, sensor histidine kinase CssS [EC:2.7.13.3]
  K07770 cssR; two-component system, OmpR family, response regulator CssR
CreC-CreB (phosphate regulation)
  K07641 creC; two-component system, OmpR family, sensor histidine kinase CreC [EC:2.7.13.3]
  K07663 creB; two-component system, OmpR family, catabolic regulation response regulator CreB
BaeS-BaeR (envelope stress response)
  K07642 baeS, smeS; two-component system, OmpR family, sensor histidine kinase BaeS [EC:2.7.13.3]
  K07664 baeR, smeR; two-component system, OmpR family, response regulator BaeR
BasS-BasR (antimicrobial peptide resistance)
  K07643 basS; two-component system, OmpR family, sensor histidine kinase BasS [EC:2.7.13.3]
  K07771 basR; two-component system, OmpR family, response regulator BasR
CusS-CusR (copper tolerance)
  K07644 cusS, copS, silS; two-component system, OmpR family, heavy metal sensor histidine kinase CusS [EC:2.7.13.3]
  K07665 cusR, copR, silR; two-component system, OmpR family, copper resistance phosphate regulon response regulator CusR
CrdS-CrdR (copper resistance)
  K29156 crdS; two-component system, OmpR family, copper resistance sensor histidine kinase CrdS [EC:2.7.13.3]
  K29152 crdR; two-component system, OmpR family, copper resistance response regulator CrdR
HprS-HprR (hydrogen peroxide response)
  K29146 hprS; two-component system, OmpR family, sensor histidine kinase HprS [EC:2.7.13.3]
  K29147 hprR; two-component system, OmpR family, response regulator HprR
QseC-QseB (quorum sensing)
  K07645 qseC; two-component system, OmpR family, sensor histidine kinase QseC [EC:2.7.13.3]
  K07666 qseB; two-component system, OmpR family, response regulator QseB
KdpD-KdpE (potassium transport)
  K07646 kdpD; two-component system, OmpR family, sensor histidine kinase KdpD [EC:2.7.13.3]
  K07667 kdpE; two-component system, OmpR family, KDP operon response regulator KdpE
TorS-TorR (TMAO respiration)
  K07647 torS; two-component system, OmpR family, sensor histidine kinase TorS [EC:2.7.13.3]
  K07772 torR; two-component system, OmpR family, torCAD operon response regulator TorR
ArcB-ArcA (anoxic redox control)
  K07648 arcB; two-component system, OmpR family, aerobic respiration control sensor histidine kinase ArcB [EC:2.7.13.3]
  K07773 arcA; two-component system, OmpR family, aerobic respiration control protein ArcA
TctE-TctD (tricarboxylic acid transport)
  K07649 tctE; two-component system, OmpR family, sensor histidine kinase TctE [EC:2.7.13.3]
  K07774 tctD; two-component system, OmpR family, response regulator TctD
ResE-ResD (aerobic and anaerobic respiration)
  K07651 resE; two-component system, OmpR family, sensor histidine kinase ResE [EC:2.7.13.3]
  K07775 resD; two-component system, OmpR family, response regulator ResD
VicK-VicR (cell wall metabolism)
  K07652 vicK; two-component system, OmpR family, sensor histidine kinase VicK [EC:2.7.13.3]
  K07668 vicR; two-component system, OmpR family, response regulator VicR
MprB-MprA (maintenance of persistent infection)
  K07653 mprB; two-component system, OmpR family, sensor histidine kinase MprB [EC:2.7.13.3]
  K07669 mprA; two-component system, OmpR family, response regulator MprA
MtrB-MtrA (osmotic stress response)
  K07654 mtrB; two-component system, OmpR family, sensor histidine kinase MtrB [EC:2.7.13.3]
  K07670 mtrA; two-component system, OmpR family, response regulator MtrA
PrrB-PrrA (intracellular multiplication)
  K07655 prrB; two-component system, OmpR family, sensor histidine kinase PrrB [EC:2.7.13.3]
  K07671 prrA; two-component system, OmpR family, response regulator PrrA
TrcS-TrcR
  K07656 trcS; two-component system, OmpR family, sensor histidine kinase TrcS [EC:2.7.13.3]
  K07672 trcR; two-component system, OmpR family, response regulator TrcR
NrsS-NrsR (nickel tolerance)
  K11328 nrsS, rppB; two-component system, OmpR family, Ni(II)-sensor and/or redox sensor kinase NrsS [EC:2.7.13.3]
  K11330 nrsR, rppA; two-component system, OmpR family, Ni(II)-responsive and/or redox-responsive regulator NrsR
ManS-ManR (manganese homeostasis)
  K11520 manS; two-component system, OmpR family, manganese sensing sensor histidine kinase [EC:2.7.13.3]
  K11521 manR; two-component system, OmpR family, manganese sensing response regulator
NblS-NblR (photosynthesis)
  K07769 nblS, dfr, dspA, hik33; two-component system, OmpR family, sensor histidine kinase NblS [EC:2.7.13.3]
  K11332 nblR; two-component system, OmpR family, response regulator NblR
SasA-RpaAB (circadian timing mediating)
  K08479 sasA; two-component system, OmpR family, clock-associated histidine kinase SasA [EC:2.7.13.3]
  K10697 rpaA; two-component system, OmpR family, response regulator RpaA
  K11329 rpaB; two-component system, OmpR family, response regulator RpaB
SaeS-SaeR (staphylococcal virulence regulation)
  K10681 saeS; two-component system, OmpR family, sensor histidine kinase SaeS [EC:2.7.13.3]
  K10682 saeR; two-component system, OmpR family, response regulator SaeR
BceS-BceR (bacitracin transport)
  K11629 bceS; two-component system, OmpR family, bacitracin resistance sensor histidine kinase BceS [EC:2.7.13.3]
  K11630 bceR; two-component system, OmpR family, bacitracin resistance response regulator BceR
BraS-BraR (bacitracin transport)
  K19081 braS, bceS; two-component system, OmpR family, sensor histidine kinase BraS/BceS [EC:2.7.13.3]
  K19082 braR, bceR; two-component system, OmpR family, response regulator protein BraR/BceR
GraS-GraR (cationic antimicrobial peptide transport)
  K19077 graS; two-component system, OmpR family, sensor histidine kinase GraS [EC:2.7.13.3]
  K19078 graR; two-component system, OmpR family, response regulator protein GraR
YxdK-YxdJ (antimicrobial peptide response)
  K11633 yxdK; two-component system, OmpR family, sensor histidine kinase YxdK [EC:2.7.13.3]
  K11634 yxdJ; two-component system, OmpR family, response regulator YxdJ
ChvG-ChvI (acidity sensing)
  K14980 chvG; two-component system, OmpR family, sensor histidine kinase ChvG [EC:2.7.13.3]
  K14981 chvI; two-component system, OmpR family, response regulator ChvI
CiaH-CiaR
  K14982 ciaH; two-component system, OmpR family, sensor histidine kinase CiaH [EC:2.7.13.3]
  K14983 ciaR; two-component system, OmpR family, response regulator CiaR
ParS-ParR (polymyxin-adaptive resistance)
  K18072 parS; two-component system, OmpR family, sensor kinase ParS [EC:2.7.13.3]
  K18073 parR; two-component system, OmpR family, response regulator ParR
AdeS-AdeR
  K18143 adeS; two-component system, OmpR family, sensor histidine kinase AdeS [EC:2.7.13.3]
  K18144 adeR; two-component system, OmpR family, response regulator AdeR
VanS-VanR (VanB type vancomycin resistance)
  K18345 vanSB, vanS, vanSD; two-component system, OmpR family, sensor histidine kinase VanS [EC:2.7.13.3]
  K18344 vanRB, vanR, vanRD; two-component system, OmpR family, response regulator VanR
VanS-VanR (VanE type vancomycin resistance)
  K18350 vanSC, vanSE, vanSG; two-component system, OmpR family, sensor histidine kinase VanS [EC:2.7.13.3]
  K18349 vanRC, vanRE, vanRG; two-component system, OmpR family, response regulator VanR
VanS-VanR (actinomycete type vancomycin resistance)
  K18351 vanSAc; two-component system, OmpR family, sensor histidine kinase VanS [EC:2.7.13.3]
  K18352 vanRAc; two-component system, OmpR family, response regulator VanR
ArlS-ArlR (virulence regulation)
  K18940 arlS; two-component system, OmpR family, sensor histidine kinase ArlS [EC:2.7.13.3]
  K18941 arlR; two-component system, OmpR family, response regulator ArlR
Ihk-Irr (virulence regulation)
  K18986 ihk; two-component system, OmpR family, sensor kinase Ihk [EC:2.7.13.3]
  K18987 irr; two-component system, OmpR family, response regulator Irr
PfeS-PfeR (enterobactin-dependent iron acquisition)
  K19609 pfeS, pirS; two-component system, OmpR family, sensor histidine kinase PfeS [EC:2.7.13.3]
  K19610 pfeR, pirR; two-component system, OmpR family, response regulator PfeR
NisK-NisR (lantibiotic biosynthesis)
  K20487 nisK, spaK; two-component system, OmpR family, lantibiotic biosynthesis sensor histidine kinase NisK/SpaK [EC:2.7.13.3]
  K20488 nisR, spaR; two-component system, OmpR family, lantibiotic biosynthesis response regulator NisR/SpaR
QarB-QarCA (disk-forming signal response)
  K29137 qarB; two-component system, OmpR family, sensor histidine kinase QarB [EC:2.7.13.3]
  K29138 qarC; two-component system, OmpR family, response regulator QarC
  K29139 qarA; two-component system, OmpR family, response regulator QarA
HssS-HssR (heme sensing)
  K29154 hssS; two-component system, OmpR family, heme sensor histidine kinase HssS [EC:2.7.13.3]
  K29155 hssR; two-component system, OmpR family, heme response regulator HssR
CBO0787-CBO0786 (neurotoxin gene regulation)
  K29209 K29209; two component system, OmpR family, neurotoxin gene cluster sensor histidine kinase [EC:2.7.13.3]
  K29210 K29210; two component system, OmpR family, neurotoxin gene cluster response regulator
Unclassified
  K21603 ftcR; two-component system, OmpR family, flagellar system response regulator FtcR
  K02484 K02484; two-component system, OmpR family, sensor kinase [EC:2.7.13.3]
  K02483 K02483; two-component system, OmpR family, response regulator

NarL family:
NarX-NarL (nitrate respiration)
  K07673 narX; two-component system, NarL family, nitrate/nitrite sensor histidine kinase NarX [EC:2.7.13.3]
  K07684 narL; two-component system, NarL family, nitrate/nitrite response regulator NarL
NarQ-NarP (nitrate respiration)
  K07674 narQ; two-component system, NarL family, nitrate/nitrite sensor histidine kinase NarQ [EC:2.7.13.3]
  K07685 narP; two-component system, NarL family, nitrate/nitrite response regulator NarP
UhpB-UhpA (hexose phosphates uptake)
  K07675 uhpB; two-component system, NarL family, sensor histidine kinase UhpB [EC:2.7.13.3]
  K07686 uhpA; two-component system, NarL family, uhpT operon response regulator UhpA
FusK-FusR (virulence regulation)
  K20263 fusK; two-component system, NarL family, sensor histidine kinase FusK [EC:2.7.13.3]
  K20264 fusR; two-component system, NarL family, response regulator FusR
RcsC-RcsD-RcsB (capsule synthesis)
  K07677 rcsC; two-component system, NarL family, capsular synthesis sensor histidine kinase RcsC [EC:2.7.13.3]
  K07676 rcsD; two-component system, NarL family, sensor histidine kinase RcsD [EC:2.7.13.3]
  K07687 rcsB; two-component system, NarL family, captular synthesis response regulator RcsB
BarA-UvrY (central carbon metabolism)
  K07678 barA, gacS, varS; two-component system, NarL family, sensor histidine kinase BarA [EC:2.7.13.3]
  K07689 uvrY, gacA, varA; two-component system, NarL family, invasion response regulator UvrY
ComP-ComA (competence)
  K07680 comP; two-component system, NarL family, sensor histidine kinase ComP [EC:2.7.13.3]
  K07691 comA; two-component system, NarL family, competent response regulator ComA
EvgS-EvgA (acid and drug tolerance)
  K07679 evgS, bvgS; two-component system, NarL family, sensor histidine kinase EvgS [EC:2.7.13.3]
  K07690 evgA, bvgA; two-component system, NarL family, response regulator EvgA
  K07688 fimZ; two-component system, NarL family, response regulator, fimbrial Z protein, FimZ
DegS-DegU (multicellular behavior control)
  K07777 degS; two-component system, NarL family, sensor histidine kinase DegS [EC:2.7.13.3]
  K07692 degU; two-component system, NarL family, response regulator DegU
DesK-DesR (membrane lipid fluidity regulation)
  K07778 desK; two-component system, NarL family, sensor histidine kinase DesK [EC:2.7.13.3]
  K07693 desR; two-component system, NarL family, response regulator DesR
VraS-VraR (cell-wall peptidoglycan synthesis)
  K07681 vraS; two-component system, NarL family, vancomycin resistance sensor histidine kinase VraS [EC:2.7.13.3]
  K07694 vraR; two-component system, NarL family, vancomycin resistance associated response regulator VraR
LiaS-LiaR (cell wall stress response)
  K11617 liaS; two-component system, NarL family, sensor histidine kinase LiaS [EC:2.7.13.3]
  K11618 liaR; two-component system, NarL family, response regulator LiaR
DevS-DevR (redox response)
  K07682 devS; two-component system, NarL family, sensor histidine kinase DevS [EC:2.7.13.3]
  K27105 dosT; two-component system, NarL family, sensor histidine kinase DosT [EC:2.7.13.3]
  K07695 devR; two-component system, NarL family, response regulator DevR
NreB-NreC (dissimilatory nitrate/nitrite reduction)
  K07683 nreB; two-component system, NarL family, sensor histidine kinase NreB [EC:2.7.13.3]
  K07696 nreC; two-component system, NarL family, response regulator NreC
YdfH-YdfI
  K11623 ydfH; two-component system, NarL family, sensor histidine kinase YdfH [EC:2.7.13.3]
  K11624 ydfI; two-component system, NarL family, response regulator YdfI
SalK-SalR
  K14988 salK; two-component system, NarL family, secretion system sensor histidine kinase SalK
  K14989 salR; two-component system, NarL family, secretion system response regulator SalR
PprA–PprB (biofilm formation)
  K27076 pprA; two-component system, NarL family, sensor histidine kinase PprA [EC:2.7.13.3]
  K27077 pprB; two-component system, NarL family, response regulator PprB
Unclassified
  K02480 K02480; two-component system, NarL family, sensor kinase [EC:2.7.13.3]
  K02479 K02479; two-component system, NarL family, response regulator

Spo family:
KinABCDE-Spo0FA (sporulation control)
  K02491 kinA; two-component system, sporulation sensor kinase A [EC:2.7.13.3]
  K07697 kinB; two-component system, sporulation sensor kinase B [EC:2.7.13.3]
  K07698 kinC; two-component system, sporulation sensor kinase C [EC:2.7.13.3]
  K13532 kinD; two-component system, sporulation sensor kinase D [EC:2.7.13.3]
  K13533 kinE; two-component system, sporulation sensor kinase E [EC:2.7.13.3]
  K02490 spo0F; two-component system, response regulator, stage 0 sporulation protein F
  K07699 spo0A; two-component system, response regulator, stage 0 sporulation protein A

CitB family:
CitA-CitB (citrate fermentation)
  K07700 dpiB, citA; two-component system, CitB family, cit operon sensor histidine kinase CitA [EC:2.7.13.3]
  K07702 dpiA, citB; two-component system, CitB family, response regulator CitB
CitS-CitT (magnesium-citrate transport)
  K11637 citS; two-component system, CitB family, sensor histidine kinase CitS [EC:2.7.13.3]
  K11638 K11638, citT; two-component system, CitB family, response regulator CitT
DcuS-DcuR (C4-dicarboxylate metabolism)
  K07701 dcuS; two-component system, CitB family, sensor histidine kinase DcuS [EC:2.7.13.3]
  K07703 dcuR; two-component system, CitB family, response regulator DcuR
DctS-DctR (C4-dicarboxylate transport)
  K11691 K11691, dctS; two-component system, CitB family, sensor histidine kinase DctS [EC:2.7.13.3]
  K11692 K11692, dctR; two-component system, CitB family, response regulator DctR
MalK-MalR (malate transport)
  K11614 yufL, malK; two-component system, CitB family, sensor histidine kinase MalK [EC:2.7.13.3]
  K11615 malR; two-component system, CitB family, response regulator MalR
Unclassified
  K02476 K02476; two-component system, CitB family, sensor kinase [EC:2.7.13.3]
  K02475 K02475; two-component system, CitB family, response regulator

LytTR family:
LysS-LysR
  K07704 lytS; two-component system, LytTR family, sensor histidine kinase LytS [EC:2.7.13.3]
  K07705 lytT, lytR; two-component system, LytTR family, response regulator LytT
AlgZ-AlgR (alginate production)
  K08082 algZ; two-component system, LytTR family, sensor histidine kinase AlgZ [EC:2.7.13.3]
  K08083 algR; two-component system, LytTR family, response regulator AlgR
NatK-NatR (sodium extrusion)
  K11640 natK; two-component system, LytTR family, sensor histidine kinase NatK [EC:2.7.13.3]
  K11641 natR; two-component system, LytTR family, response regulator NatR
AgrC-AgrA (exoprotein synthesis)
  K07706 agrC, blpH, fsrC; two-component system, LytTR family, sensor histidine kinase AgrC [EC:2.7.13.3]
  K07707 agrA, blpR, fsrA; two-component system, LytTR family, response regulator AgrA
AgrC2-AgrA2 (virulence regulation)
  K20339 agrC2; two-component system, LytTR family, sensor histidine kinase AgrC2 [EC:2.7.13.3]
  K20340 agrA2; two-component system, LytTR family, response regulator AgrA2
ComD-ComE (competence)
  K12294 comD; two-component system, LytTR family, sensor histidine kinase ComD [EC:2.7.13.3]
  K12295 comE; two-component system, LytTR family, response regulator ComE
BtsS-BtsR (pyruvate reutilization)
  K27882 btsS; two-component system, LytTR family, low-concentration pyruvate sensor kinase [EC:2.7.13.3]
  K27883 btsR; two-component system, LytTR family, low-concentration pyruvate response regulator
PyrS-PyrR (pyruvate reutilization)
  K27884 pyrS; two-component system, LytTR family, high-concentration pyruvate sensor kinase [EC:2.7.13.3]
  K27885 pyrR; two-component system, LytTR family, high-concentration pyruvate response regulator
Unclassified
  K02478 K02478; two-component system, LytTR family, sensor kinase [EC:2.7.13.3]
  K02477 K02477; two-component system, LytTR family, response regulator

NtrC family:
GlnL-GlnG (nitrogen regulation)
  K07708 glnL, ntrB; two-component system, NtrC family, nitrogen regulation sensor histidine kinase GlnL [EC:2.7.13.3]
  K07712 glnG, ntrC; two-component system, NtrC family, nitrogen regulation response regulator GlnG
NtrY-NtrX (nitrogen regulation)
  K13598 ntrY; two-component system, NtrC family, nitrogen regulation sensor histidine kinase NtrY [EC:2.7.13.3]
  K13599 ntrX; two-component system, NtrC family, nitrogen regulation response regulator NtrX
HydH-HydG (metal tolerance)
  K07709 zraS, hydH; two-component system, NtrC family, sensor histidine kinase HydH [EC:2.7.13.3]
  K07713 zraR, hydG; two-component system, NtrC family, response regulator HydG
AtoS-AtoC (cPHB biosynthesis)
  K07710 atoS; two-component system, NtrC family, sensor histidine kinase AtoS [EC:2.7.13.3]
  K07714 atoC; two-component system, NtrC family, response regulator AtoC
PilS-PilR (type 4 fimbriae synthesis)
  K02668 pilS, pehS; two-component system, NtrC family, sensor histidine kinase PilS [EC:2.7.13.3]
  K02667 pilR, pehR; two-component system, NtrC family, response regulator PilR
GlrK-GlrR (amino sugar metabolism)
  K07711 glrK, qseE; two-component system, NtrC family, sensor histidine kinase GlrK [EC:2.7.13.3]
  K07715 glrR, qseF; two-component system, NtrC family, response regulator GlrR
PgtB-PgtA (phosphoglycerate transport)
  K08475 pgtB; two-component system, NtrC family, phosphoglycerate transport system sensor histidine kinase PgtB [EC:2.7.13.3]
  K08476 pgtA; two-component system, NtrC family, phosphoglycerate transport system response regulator PgtA
DctB-DctD (C4-dicarboxylate transport)
  K10125 dctB; two-component system, NtrC family, C4-dicarboxylate transport sensor histidine kinase DctB [EC:2.7.13.3]
  K10126 dctD; two-component system, NtrC family, C4-dicarboxylate transport response regulator DctD
KinB-AlgB (alginate production)
  K11383 kinB; two-component system, NtrC family, sensor histidine kinase KinB [EC:2.7.13.3]
  K11384 algB; two-component system, NtrC family, response regulator AlgB
HupT-HupR (hydrogenase synthesis regulation)
  K19661 hupT, hoxJ; two-component system, NtrC family, sensor histidine kinase HupT/HoxJ [EC:2.7.13.3]
  K19641 hupR, hoxA; two-component system, NtrC family, response regulator HupR/HoxA
  K19640 hypX, hoxX; putative two-component system protein, hydrogenase maturation factor HypX/HoxX
Unclassified
  K02482 flgS; two-component system, NtrC family, sensor kinase [EC:2.7.13.3]
  K02481 flgR; two-component system, NtrC family, response regulator

CheA family:
CheA-CheYBV (chemotaxis)
  K03407 cheA; two-component system, chemotaxis family, sensor kinase CheA [EC:2.7.13.3]
  K03413 cheY; two-component system, chemotaxis family, chemotaxis protein CheY
  K03412 cheB; two-component system, chemotaxis family, protein-glutamate methylesterase/glutaminase [EC:3.1.1.61 3.5.1.44]
  K13924 cheBR; two-component system, chemotaxis family, CheB/CheR fusion protein [EC:2.1.1.80 3.1.1.61]
  K03415 cheV; two-component system, chemotaxis family, chemotaxis protein CheV
ChpA-ChpB/PilGH (chemosensory)
  K06596 chpA; chemosensory pili system protein ChpA (sensor histidine kinase/response regulator)
  K02657 pilG; twitching motility two-component system response regulator PilG
  K02658 pilH; twitching motility two-component system response regulator PilH
  K06597 chpB; chemosensory pili system protein ChpB (putative protein-glutamate methylesterase)
PixL-PixGH (positive phototaxis)
  K11526 pixL; two-component system, chemotaxis family, sensor histidine kinase and response regulator PixL
  K11522 pixG; two-component system, chemotaxis family, response regulator PixG
  K11523 pixH; two-component system, chemotaxis family, response regulator PixH
WspE-WspRF (chemosensory)
  K13490 wspE; two-component system, chemotaxis family, sensor histidine kinase and response regulator WspE
  K11444 wspR; two-component system, chemotaxis family, response regulator WspR [EC:2.7.7.65]
  K13491 wspF; two-component system, chemotaxis family, response regulator WspF [EC:3.1.1.61]
Cph1-Rcp1 (light response)
  K11354 cph1; two-component system, chemotaxis family, sensor kinase Cph1 [EC:2.7.13.3]
  K11355 rcp1; two-component system, chemotaxis family, response regulator Rcp1

Cell cycle family:
PleC-PleD (cell fate control)
  K07716 pleC; two-component system, cell cycle sensor histidine kinase PleC [EC:2.7.13.3]
  K11357 divJ; two-component system, cell cycle sensor histidine kinase DivJ [EC:2.7.13.3]
  K02488 pleD; two-component system, cell cycle response regulator [EC:2.7.7.65]
  K11443 divK; two-component system, cell cycle response regulator DivK
  K13591 popA; two-component system, cell cycle response regulator PopA
CckA-CtrA/CpdR (cell cycle control)
  K13587 cckA; two-component system, cell cycle sensor histidine kinase and response regulator CckA [EC:2.7.13.3]
  K13584 ctrA; two-component system, cell cycle response regulator CtrA
  K13589 cpdR; two-component system, cell cycle response regulator CpdR
Hk1-Rrp1 (glycerol uptake and utilization)
  K02489 hk1; two-component system, glycerol uptake and utilization sensor kinase [EC:2.7.13.3]
  K18444 rrp1; two-component system, glycerol uptake and utilization response regulator

Lux family:
LuxQN/CqsS-LuxU-LuxO (quorum sensing)
  K10909 luxQ; two-component system, autoinducer 2 sensor kinase/phosphatase LuxQ [EC:2.7.13.3 3.1.3.-]
  K10916 cqsS; two-component system, CAI-1 autoinducer sensor kinase/phosphatase CqsS [EC:2.7.13.3 3.1.3.-]
  K15850 luxN; two-component system, autoinducer 1 sensor kinase/phosphatase LuxN [EC:2.7.13.3 3.1.3.-]
  K10911 luxU; two-component system, phosphorelay protein LuxU
  K10912 luxO; two-component system, repressor protein LuxO

LuxR family:
DctS-DctR (C4-dicarboxylate transport)
  K11711 dctS; two-component system, LuxR family, sensor histidine kinase DctS [EC:2.7.13.3]
  K11712 dctR; two-component system, LuxR family, response regulator DctR
TtrS-TtrR (tetrathionate respiration)
  K13040 ttrS; two-component system, LuxR family, sensor histidine kinase TtrS [EC:2.7.13.3]
  K13041 ttrR; two-component system, LuxR family, response regulator TtrR
FixL-FixJ (nitrogen fixation)
  K14986 fixL; two-component system, LuxR family, sensor kinase FixL [EC:2.7.13.3]
  K14987 fixJ; two-component system, LuxR family, response regulator FixJ
SsrA-SsrB
  K14978 ssrA; two-component system, LuxR family, secretion system sensor histidine kinase SsrA
  K14979 ssrB; two-component system, LuxR family, secretion system response regulator SsrB

Other families:
FlrB-FlrC (polar flagellar synthesis)
  K10942 flrB, fleS, flaL; two-component system, sensor histidine kinase FlrB [EC:2.7.13.3]
  K10943 flrC, fleR, flaM; two-component system, response regulator FlrC
AauS-AauR (acidic amino acids utilization)
  K17060 aauS; two-component system, sensor histidine kinase AauS [EC:2.7.13.3]
  K17061 aauR; two-component system, response regulator AauR
SLN1-YPD1-SSK1/SKN7 (osmosensing)
  K11231 SLN1; osomolarity two-component system, sensor histidine kinase SLN1 [EC:2.7.13.3]
  K19690 CHK1; osomolarity two-component system, sensor histidine kinase CHK1 [EC:2.7.13.3]
  K19691 NIK1, TCSC; osomolarity two-component system, sensor histidine kinase NIK1 [EC:2.7.13.3]
  K19692 TCSA; osomolarity two-component system, sensor histidine kinase TcsA [EC:2.7.13.3]
  K11232 YPD1; osomolarity two-component system, phosphorelay intermediate protein YPD1
  K11233 SSK1; osomolarity two-component system, response regulator SSK1
  K15859 SKN7; osomolarity two-component system, response regulator SKN7
RpfC-RpfG (cell-to-cell signaling)
  K10715 rpfC; two-component system, sensor histidine kinase RpfC [EC:2.7.13.3]
  K13815 rpfG; two-component system, response regulator RpfG
GlnK-GlnL (glutamine utilization)
  K07717 glnK; two-component system, sensor histidine kinase GlnK [EC:2.7.13.3]
  K07719 glnL; two-component system, response regulator GlnL
HspS-HspR (hexose phosphates uptake)
  K25212 hptS; two-component system, sensor histidine kinase HptS [EC:2.7.13.3]
  K25213 hptR; two-component system, response regulator HptR
YesM-YesN
  K07718 yesM; two-component system, sensor histidine kinase YesM [EC:2.7.13.3]
  K07720 yesN; two-component system, response regulator YesN
CikA
  K11356 cikA; two-component system, sensor histidine kinase and response regulator [EC:2.7.13.3]
RegB-RegA (redox response)
  K15011 regB, regS, actS; two-component system, sensor histidine kinase RegB [EC:2.7.13.3]
  K15012 regA, regR, actR; two-component system, response regulator RegA
FitF-FitH (insecticidal toxin regulation)
  K19616 fitF; two-component system, sensor histidine kinase and response regulator FitF [EC:2.7.13.3]
  K19617 fitH; two-component system, response regulator FitH
PhcS-PhcRQ
  K19621 phcS; two-component system, sensor histidine kinase PhcS [EC:2.7.13.3]
  K19622 phcR; two-component system, response regulator PhcR
  K19623 phcQ; two-component system, probable response regulator PhcQ
SagS-HptB-HsbR (swarming activity and biofilm formation)
  K20973 sagS; two-component system, sensor histidine kinase SagS [EC:2.7.13.3]
  K20974 K20974; two-component system, sensor histidine kinase [EC:2.7.13.3]
  K20975 K20975; two-component system, sensor histidine kinase [EC:2.7.13.3]
  K20976 hptB; histidine phosphotransfer protein HptB
  K20977 hsbR; two-component system, HptB-dependent secretion and biofilm response regulator
PdtaS-PdtaR
  K00936 pdtaS; two-component system, sensor histidine kinase PdtaS [EC:2.7.13.3]
  K22010 pdtaR; two-component system, response regulator PdtaR
NasS-NasT
  K22067 nasS; two-component system, oxyanion-binding sensor
  K07183 nasT; two-component system, response regulator / RNA-binding antiterminator
Unclassified
  K19694 chiS; two-component system, sensor histidine kinase ChiS
  K20971 ladS; two-component system, sensor histidine kinase LadS
  K20972 retS; two-component system, sensor histidine kinase RetS
  K02486 K02486; two-component system, sensor kinase [EC:2.7.13.3]
  K02485 rssB, hnr; two-component system, response regulator
  K11527 K11527; two-component system, sensor histidine kinase and response regulator [EC:2.7.13.3]

The hierarchy described above: Two-Component System
KEGG BRITE hierarchy ko02022
